Compound: 4alpha-Methyl-5alpha-cholest-7-en-3-one
KEGG compound C04453

[Properties]
Formula: C28H46O
Exact mass: 398.3549
Mol weight: 398.66

[Reactions]
3beta-Hydroxy-4beta-methyl-5alpha-cholest-7-ene-4alpha-carboxylate + NAD+ <=> 4alpha-Methyl-5alpha-cholest-7-en-3-one + CO2 + NADH + H+ (R04483, EC 1.1.1.170)
Lophenol + NADP+ <=> 4alpha-Methyl-5alpha-cholest-7-en-3-one + NADPH + H+ (R05691, EC 1.1.1.270)
3beta-Hydroxy-4beta-methyl-5alpha-cholest-7-ene-4alpha-carboxylate + NADP+ <=> 4alpha-Methyl-5alpha-cholest-7-en-3-one + CO2 + NADPH + H+ (R07149, EC 1.1.1.170)

[Classification]
Lipids > ST  Sterol lipids > ST01 Sterols > ST0101 Cholesterol and derivatives

[Cross-references]
PubChem: 7080
ChEBI: 16495
LIPIDMAPS: LMST01010208
J-GLOBAL: J2.751.152J
